RHEA:33523: ergosta-5,7,22,24(28)-tetraen-3beta-yl acetate + H2O = ergosta-5,7,22,24(28)-tetraen-3beta-ol + acetate + H(+)

Left side:
- ergosta-5,7,22,24(28)-tetraen-3beta-yl acetate [ergosta-5,7,22,24(28)-tetraen-3β-yl acetate]: CHEBI:64971; formula C30H44O2, charge 0; SMILES C=C(/C=C/[C@@H](C)[C@H]1CC[C@H]2C3=CC=C4C[C@@H](OC(C)=O)CC[C@]4(C)[C@H]3CC[C@]12C)C(C)C
- H2O [water]: CHEBI:15377; formula H2O, charge 0; SMILES O
Right side:
- ergosta-5,7,22,24(28)-tetraen-3beta-ol [ergosta-5,7,22,24(28)-tetraen-3β-ol]: CHEBI:18249; formula C28H42O, charge 0; SMILES C=C(/C=C/[C@@H](C)[C@H]1CC[C@H]2C3=CC=C4C[C@@H](O)CC[C@]4(C)[C@H]3CC[C@]12C)C(C)C
- acetate: CHEBI:30089; formula C2H3O2, charge -1; SMILES CC(=O)[O-]
- H(+) [hydron]: CHEBI:15378; formula H, charge 1; SMILES [H+]
Reaction SMILES (left to right): [H][C@@]12CC[C@]([H])([C@H](C)/C=C/C(=C)C(C)C)[C@@]1(C)CC[C@@]1([H])/C2=C\C=C2\C[C@@H](OC(C)=O)CC[C@@]21C.[H]O[H]>>[H][C@@]12CC[C@]([H])([C@H](C)/C=C/C(=C)C(C)C)[C@@]1(C)CC[C@@]1([H])/C2=C\C=C2\C[C@@H](O)CC[C@@]21C.CC(=O)[O-].[H+]
Status: approved, chemically balanced.

Literature: PMID:18034159
